A compound

Properties:
Formula: C22H31FO4
Exact mass: 378.2206
Mol weight: 378.4775

Name of this compound: 21-Fluoro-11beta,17-dihydroxy-6alpha-methylpregn-4-ene-3,20-dione
KEGG compound C15320
Also called: 21-Fluoro-11beta,17-dihydroxy-6alpha-methylprogesterone

Cross-references:
PubChem: 17396317
ChEBI: 79822
NIKKAJI: J2.793.866C
